Regulon: Sauraur_010100009766 regulon
Organism: Staphylococcus aureus subsp. aureus USA300_TCH1516
Source: Abasy Atlas

Targets (5):
- USA300HOU_1558, ABC transporter ATP-binding protein
- Sauraur_010100009766, Fur family transcriptional regulator
- Sauraur_010100009751, ABC transporter ATP-binding protein
- USA300HOU_1556, Fur family transcriptional regulator
- USA300HOU_1557, ABC transporter ATP-binding protein
